Pathway: 1,4-dihydroxy-2-naphthoate biosynthesis
Organism: Mycobacterium leprae (strain TN)

Class: Quinol/quinone metabolism

Sub-pathway: 1,4-dihydroxy-2-naphthoate from chorismate
Step 2 of 7: 2-succinyl-5-enolpyruvyl-6-hydroxy-3-cyclohexene-1-carboxylate synthase, gene menD (ML2270), UniProt Q9CBB0, EC 2.2.1.9
  isochorismate + 2-oxoglutarate + H(+) = 5-enolpyruvoyl-6-hydroxy-2-succinyl-cyclohex-3-ene-1-carboxylate + CO2 [RHEA:25593]
  Cofactors: Mg(2+), Mn(2+), thiamine diphosphate
  Evidence for the pathway: by sequence model
Step 4 of 7: o-succinylbenzoate synthase, gene menC (ML2268), UniProt Q9CBB2, EC 4.2.1.113
  (1R,6R)-6-hydroxy-2-succinyl-cyclohexa-2,4-diene-1-carboxylate = 2-succinylbenzoate + H2O [RHEA:10196]
  Cofactors: a divalent metal cation
  Function: Converts 2-succinyl-6-hydroxy-2,4-cyclohexadiene-1-carboxylate (SHCHC) to 2-succinylbenzoate (OSB).
  Evidence for the pathway: by sequence model
